MNXR97733: Dolichyl-phosphate-mannose-glycolipid alpha-mannosyltransferase (doldpglcnacglcnacman(man(man)manman)manmanman)

Reaction: PP-Dol(-a1)GlcNAc(4-b1)GlcNAc(4-b1)Man[(6-a1)Man(3-a1)Man(2-a1)Man](3-a1)Man(2-a1)Man(2-a1)Man + Dolichyl phosphate D mannose = PP-Dol(-a1)GlcNAc(4-b1)GlcNAc(4-b1)Man[(6-a1)Man[(6-a1)Man](3-a1)Man(2-a1)Man](3-a1)Man(2-a1)Man(2-a1)Man + Dolichol phosphate
Not balanced or not checked.
Compounds:
- PP-Dol(-a1)GlcNAc(4-b1)GlcNAc(4-b1)Man[(6-a1)Man(3-a1)Man(2-a1)Man](3-a1)Man(2-a1)Man(2-a1)Man (MNXM148447; biggM:doldpglcnacglcnacman_manmanman_manmanman)
- Dolichyl phosphate D mannose (MNXM733603; biggM:dolmanp)
- PP-Dol(-a1)GlcNAc(4-b1)GlcNAc(4-b1)Man[(6-a1)Man[(6-a1)Man](3-a1)Man(2-a1)Man](3-a1)Man(2-a1)Man(2-a1)Man (MNXM148453; biggM:doldpglcnacglcnacman_man_man_manman_manmanman)
- Dolichol phosphate (MNXM51499; hmdb:HMDB0006353), C15H29O4P, charge 0, SMILES CC(C)=CCC/C(C)=C/CCC(C)CCOP(=O)(O)O

The same reaction in each source database:
- BiGG DOLPMT2 (Dolichyl-phosphate-mannose-glycolipid alpha-mannosyltransferase (doldpglcnacglcnacman(man(man)manman)manmanman)): H+ + Dolichol phosphate C15H27O4P + PP-Dol(-a1)GlcNAc(4-b1)GlcNAc(4-b1)Man[(6-a1)Man[(6-a1)Man](3-a1)Man(2-a1)Man](3-a1)Man(2-a1)Man(2-a1)Man = PP-Dol(-a1)GlcNAc(4-b1)GlcNAc(4-b1)Man[(6-a1)Man(3-a1)Man(2-a1)Man](3-a1)Man(2-a1)Man(2-a1)Man + Dolichyl phosphate D mannose C21H38O9P
